microRNA: hsa-miR-144-5p
Species: Homo sapiens
Database: miRTarBase
Content: experimentally tested microRNA to target interactions; genes are those of the organism named

Repressed targets with strong evidence (13):
- TGIF1 (TGFB induced factor homeobox 1): Immunofluorescence, Luciferase reporter assay, qRT-PCR, Western blot; PMID 25979625
- SMAD4 (SMAD family member 4): Luciferase reporter assay, qRT-PCR, Western blot; PMID 27536132
- CCNE2 (cyclin E2): Luciferase reporter assay, Microarray, qRT-PCR; PMID 26057453
- MET (MET proto-oncogene, receptor tyrosine kinase): Luciferase reporter assay, qRT-PCR, Western blot; PMID 25961751
- EPO (erythropoietin): Luciferase reporter assay, Western blotting, Microarray, qRT-PCR, Immunohistochemistry (IHC), Flow cytometry (site CGGACACUCCAGCAGUGAUAUUC); PMID 36763178
- ROCK2 (Rho associated coiled-coil containing protein kinase 2): Luciferase reporter assay, qRT-PCR, Western blot; PMID 25912304
- ITGA3 (integrin subunit alpha 3): Luciferase reporter assay (site ITGA2 WT: 5'-CAGGUCAAUGGAUGAUAUCA-3'); PMID 34938358
- CCNE1 (cyclin E1): Luciferase reporter assay, Microarray, qRT-PCR; PMID 26057453
- ROCK1 (Rho associated coiled-coil containing protein kinase 1): qRT-PCR, Western blot; Luciferase reporter assay, qRT-PCR, Western blot; PMID 26458302, 25912304
- DNAJC3 (DnaJ heat shock protein family (Hsp40) member C3): Luciferase reporter assay, Western blotting, qRT-PCR, Flow cytometry (site ACGCGGAGUGCAAGGCCGCCUAGUUGGGAGCCGCAAGAGCCUGCCUGGUG); PMID 34895046
- SMAD1 (SMAD family member 1): Flow cytometry, Luciferase reporter assay, qRT-PCR, Western blotting (site UUGGUAACAUACUGUUGAUAUCA); PMID 31853287
- RUNX1 (RUNX family transcription factor 1): Luciferase reporter assay, qRT-PCR, Western blot; PMID 26030000
- EPOR (erythropoietin receptor): Luciferase reporter assay, Western blotting, Microarray, qRT-PCR, Immunohistochemistry (IHC), Flow cytometry (site GCCUACAGCCUGUAGUUCCUAAA); PMID 36763178

Weak evidence from HITS-CLIP, PMID 19536157 (1):
- SOBP (sine oculis binding protein homolog)

Weak evidence from HITS-CLIP, PMID 23824327 (2):
- ACSBG1 (acyl-CoA synthetase bubblegum family member 1)
- PCSK2 (proprotein convertase subtilisin/kexin type 2)

Weak evidence from HITS-CLIP, PMID 27418678 (2):
- GABBR2 (gamma-aminobutyric acid type B receptor subunit 2)
- WDFY3 (WD repeat and FYVE domain containing 3)

Weak evidence from PAR-CLIP, PMID 20371350 (4):
ID4, LBR, KLHL42, PIGA

Weak evidence from PAR-CLIP, PMID 21572407 (2):
- BLMH (bleomycin hydrolase)
- FAM217B (family with sequence similarity 217 member B)

Weak evidence from PAR-CLIP, PMID 22012620 (4):
POU2F1, ADARB2, TMEM200C, SOD2

Weak evidence from PAR-CLIP, PMID 22100165 (5):
- DSEL (dermatan sulfate epimerase like)
- HS3ST1 (heparan sulfate-glucosamine 3-sulfotransferase 1)
- KCNAB1 (potassium voltage-gated channel subfamily A regulatory beta subunit 1)
- SYNPO2 (synaptopodin 2)
- ZNHIT3 (zinc finger HIT-type containing 3)

Weak evidence from PAR-CLIP, PMID 23446348 (1):
ZNF529

Weak evidence from PAR-CLIP, PMID 23592263 (4):
CDCA3, MDM4, RIMOC1, TAOK1

Weak evidence from PAR-CLIP, PMID 24398324 (1):
BRD3

Weak evidence from PAR-CLIP, PMID 27292025 (1):
MREG
